Thiamine diphosphate biosynthesis in Methanococcus maripaludis (strain C7 / ATCC BAA-1331)

Class: Cofactor biosynthesis

Member: Thiamine thiazole synthase, gene thi4 (MmarC7_0597), UniProt A6VGT9, EC 2.4.2.59
  hydrogen sulfide + glycine + NAD(+) = ADP-5-ethyl-4-methylthiazole-2-carboxylate + nicotinamide + 3 H2O + H(+) [RHEA:55704]
  Cofactors: Fe(2+)
  Evidence for the pathway: by sequence model
Member: Phosphomethylpyrimidine synthase, gene thiC (MmarC7_1186), UniProt A6VIH6, EC 4.1.99.17
  5-amino-1-(5-phospho-beta-D-ribosyl)imidazole + S-adenosyl-L-methionine = 4-amino-2-methyl-5-(phosphooxymethyl)pyrimidine + CO + 5'-deoxyadenosine + formate + L-methionine + 3 H(+) [RHEA:24840]
  Cofactors: [4Fe-4S] cluster
  Function: Catalyzes the synthesis of the hydroxymethylpyrimidine phosphate (HMP-P) moiety of thiamine from aminoimidazole ribotide (AIR) in a radical S-adenosyl-L-methionine (SAM)-dependent reaction.
  Evidence for the pathway: by sequence model

Sub-pathway: 4-methyl-5-(2-phosphoethyl)-thiazole from 5-(2-hydroxyethyl)-4-methylthiazole
Step 1 of 1: Hydroxyethylthiazole kinase, gene thiM (MmarC7_0389), UniProt A6VG82, EC 2.7.1.50
  5-(2-hydroxyethyl)-4-methylthiazole + ATP = 4-methyl-5-(2-phosphooxyethyl)-thiazole + ADP + H(+) [RHEA:24212]
  Cofactors: Mg(2+)
  Evidence for the pathway: by sequence model

Sub-pathway: thiamine phosphate from 4-amino-2-methyl-5-diphosphomethylpyrimidine and 4-methyl-5-(2-phosphoethyl)-thiazole
Step 1 of 1: Thiamine-phosphate synthase, gene thiE (MmarC7_0390), UniProt A6VG83, EC 2.5.1.3
  2-[(2R,5Z)-2-carboxy-4-methylthiazol-5(2H)-ylidene]ethyl phosphate + 4-amino-2-methyl-5-(diphosphooxymethyl)pyrimidine + 2 H(+) = thiamine phosphate + CO2 + diphosphate [RHEA:47844]
  2-(2-carboxy-4-methylthiazol-5-yl)ethyl phosphate + 4-amino-2-methyl-5-(diphosphooxymethyl)pyrimidine + 2 H(+) = thiamine phosphate + CO2 + diphosphate [RHEA:47848]
  4-methyl-5-(2-phosphooxyethyl)-thiazole + 4-amino-2-methyl-5-(diphosphooxymethyl)pyrimidine + H(+) = thiamine phosphate + diphosphate [RHEA:22328]
  Cofactors: Mg(2+)
  Evidence for the pathway: by sequence model
